Pathway: protein lipoylation via exogenous pathway
Organism: Yersinia pestis bv. Antiqua (strain Angola)

Class: Protein modification

Sub-pathway: protein N(6)-(lipoyl)lysine from lipoate
Step 1 of 2: Lipoate-protein ligase A, gene lplA (YpAngola_A2604), UniProt A9R087, EC 6.3.1.20
  L-lysyl-[lipoyl-carrier protein] + (R)-lipoate + ATP = N(6)-[(R)-lipoyl]-L-lysyl-[lipoyl-carrier protein] + AMP + diphosphate + H(+) [RHEA:49288]
  Location: Cytoplasm
  Evidence for the pathway: by sequence model
Step 2 of 2: Lipoate-protein ligase A, gene lplA (YpAngola_A2604), UniProt A9R087, EC 6.3.1.20
  L-lysyl-[lipoyl-carrier protein] + (R)-lipoate + ATP = N(6)-[(R)-lipoyl]-L-lysyl-[lipoyl-carrier protein] + AMP + diphosphate + H(+) [RHEA:49288]
  Location: Cytoplasm
  Evidence for the pathway: by sequence model
